Candidate Homo sapiens genes, from OCR of the figure and alias matching: ACE2, IRF9, TLR4, MAVS, TBK1, TANK, TLR3, TLR8, TLR7, TYK2, JAK1, STAT2, STAT1
Candidate Mus musculus genes, from OCR of the figure and alias matching: Ace2, lla, Irf9, Tlr4, Mavs, Tbk1, Tank, Tlr3, Trf, Tlr8, Tlr7, Tyk2, Jak1, Stat2, Stat1

Caption: The replication cycle of SARS-CoV-2 and viral-host interplay. (A) SARS-CoV-2 enters the cell via ACE2. Viral RNA gets translated by host ribosomes and replicated within the double-membrane vesicles. The virions are assembled at ERGIC and then egressed outside the cell. (B) Host cell detect viral proteins and nucleic acids through PRRs and induce interferon pathway signaling. (C) Activated interferon response through JAK/STAT pathway inhibits viral cycle unless blocked by viral proteins. Yellow squares represent host proteins participating in antiviral response; orange dots illustrate phosphorylation events. Red circles stand for coronaviral structural proteins; green for orfs; and blue for nsps.
Paper: Coronaviral Infection and Interferon Response: The Virus-Host Arms Race and COVID-19. Qi Liu, et al. Viruses. 2022 Jul;14(7):1349. PMC9325157, F2
Pathway figure: Coronaviral Infection and Interferon Response: The Virus-Host Arms Race and COVID-19
